# allophanate hydrolase
EC 3.5.1.54
Class: Hydrolases > Acting on carbon-nitrogen bonds, other than peptide bonds > In linear amides
Systematic name: urea-1-carboxylate amidohydrolase
Also called: allophanate lyase; AtzF; TrzF

Reaction:
* urea-1-carboxylate + H2O = 2 CO2 + 2 NH3

Reactions in KEGG:
* Urea-1-carboxylate + H2O <=> 2 CO2 + 2 Ammonia (R00005)

Substrates:
* urea-1-carboxylate; H2O

Products:
* CO2; NH3

Pathways:
* Arginine biosynthesis (map00220)
* Atrazine degradation (map00791)
* Metabolic pathways (map01100)
* Biosynthesis of secondary metabolites (map01110)
* Microbial metabolism in diverse environments (map01120)

Comment:
* Along with EC 3.5.2.15 (cyanuric acid amidohydrolase) and EC 3.5.1.84 (biuret amidohydrolase), this enzyme forms part of the cyanuric-acid metabolism pathway, which degrades s-triazide herbicides, such as atrazine [2-chloro-4-(ethylamino)-6-(isopropylamino)-1,3,5-triazine], in bacteria. The yeast enzyme (but not that from green algae) also catalyses the reaction of EC 6.3.4.6, urea carboxylase, thus bringing about the hydrolysis of urea to CO2 and NH3 in the presence of ATP and bicarbonate. The enzyme from Pseudomonas sp. strain ADP has a narrow substrate specificity, being unable to use the structurally analogous compounds urea, hydroxyurea or methylcarbamate as substrate [6].

Orthologs:
* allophanate hydrolase (atzF, K01457)
* urea carboxylase / allophanate hydrolase (DUR1, K14541): budding yeast DUR12

History:
* EC 3.5.1.54 created 1986, modified 2008

References:
* Maitz GS et al. Purification and properties of the allophanate hydrolase from Chlamydomonas reinhardii. Biochim Biophys Acta 714:486-491 (1982)
* Roon RJ and Levenberg B. Urea amidolyase. I. Properties of the enzyme from Candida utilis. J Biol Chem 247:4107-13 (1972) PMID:4556303
* Sumrada RA and Cooper TG. Urea carboxylase and allophanate hydrolase are components of a multifunctional protein in yeast. J Biol Chem 257:9119-27 (1982) PMID:6124544
* Kanamori T et al. Allophanate hydrolase of Oleomonas sagaranensis involved in an ATP-dependent degradation pathway specific to urea. FEMS Microbiol Lett 245:61-5 (2005) PMID:15796980
* Cheng G et al. Allophanate hydrolase, not urease, functions in bacterial cyanuric acid metabolism. Appl Environ Microbiol 71:4437-45 (2005) PMID:16085834
* Shapir N et al. Purification and characterization of allophanate hydrolase (AtzF) from Pseudomonas sp. strain ADP. J Bacteriol 187:3731-8 (2005) PMID:15901697
* Shapir N et al. Purification and characterization of TrzF: biuret hydrolysis by allophanate hydrolase supports growth. Appl Environ Microbiol 72:2491-5 (2006) PMID:16597948
